MNXR150986: laurate 7-monooxygenase

Reaction: 7-hydroxydodecanoate (MNXM28700) + an oxidized flavin (MNXM729100) + H2O (WATER) = dodecanoate (MNXM402) + a reduced flavin (MNXM728238) + O2 (MNXM735438)
Not balanced or not checked.
Compounds:
- 7-hydroxydodecanoate (MNXM28700; chebi:84921), C12H23O3, charge -1, SMILES CCCCCC(O)CCCCCC(=O)[O-]
- an oxidized flavin (MNXM729100; chebi:60531), C12H8N4O2*, charge -1, SMILES [*]N1C2=CC(C)=C(C)C=C2N=C2C(=O)[N-]C(=O)N=C21
- H2O (WATER; mnx:WATER), H2O, charge 0, SMILES [H]O[H]
- dodecanoate (MNXM402; chebi:18262), C12H23O2, charge -1, SMILES CCCCCCCCCCCC(=O)[O-]
- a reduced flavin (MNXM728238; chebi:62787), C12H11N4O2*, charge 0, SMILES [*]N1C2=CC(C)=C(C)C=C2NC2=C1NC(=O)NC2=O
- O2 (MNXM735438; chebi:15379), O2, charge 0, SMILES O=O
EC numbers: 1.14.14.130 (laurate 7-monooxygenase)

The same reaction in each source database:
- MetaCyc RXN-12186: laurate + a reduced [NADPH-hemoprotein reductase] + dioxygen => 7-hydroxylaurate + an oxidized [NADPH-hemoprotein reductase] + H2O
